Pathway: IMP biosynthesis via de novo pathway
Organism: Burkholderia mallei (strain SAVP1)

Class: Purine metabolism

Sub-pathway: 5-formamido-1-(5-phospho-D-ribosyl)imidazole-4-carboxamide from 5-amino-1-(5-phospho-D-ribosyl)imidazole-4-carboxamide (10-formyl THF route)
Step 1 of 1: Bifunctional purine biosynthesis protein PurH, gene purH (BMASAVP1_A0269), UniProt A1V068, EC 2.1.2.3, 3.5.4.10
  (6R)-10-formyltetrahydrofolate + 5-amino-1-(5-phospho-beta-D-ribosyl)imidazole-4-carboxamide = 5-formamido-1-(5-phospho-D-ribosyl)imidazole-4-carboxamide + (6S)-5,6,7,8-tetrahydrofolate [RHEA:22192]
  IMP + H2O = 5-formamido-1-(5-phospho-D-ribosyl)imidazole-4-carboxamide [RHEA:18445]
  Evidence for the pathway: by sequence model

Sub-pathway: IMP from 5-formamido-1-(5-phospho-D-ribosyl)imidazole-4-carboxamide
Step 1 of 1: Bifunctional purine biosynthesis protein PurH, gene purH (BMASAVP1_A0269), UniProt A1V068, EC 2.1.2.3, 3.5.4.10
  (6R)-10-formyltetrahydrofolate + 5-amino-1-(5-phospho-beta-D-ribosyl)imidazole-4-carboxamide = 5-formamido-1-(5-phospho-D-ribosyl)imidazole-4-carboxamide + (6S)-5,6,7,8-tetrahydrofolate [RHEA:22192]
  IMP + H2O = 5-formamido-1-(5-phospho-D-ribosyl)imidazole-4-carboxamide [RHEA:18445]
  Evidence for the pathway: by sequence model

Sub-pathway: N(2)-formyl-N(1)-(5-phospho-D-ribosyl)glycinamide from N(1)-(5-phospho-D-ribosyl)glycinamide (formate route)
Step 1 of 1: Formate-dependent phosphoribosylglycinamide formyltransferase, gene purT (BMASAVP1_A1035), UniProt A1V2C2, EC 6.3.1.21
  N(1)-(5-phospho-beta-D-ribosyl)glycinamide + formate + ATP => N(2)-formyl-N(1)-(5-phospho-beta-D-ribosyl)glycinamide + ADP + phosphate + H(+) [RHEA:24829]
  Function: Involved in the de novo purine biosynthesis. Catalyzes the transfer of formate to 5-phospho-ribosyl-glycinamide (GAR), producing 5-phospho-ribosyl-N-formylglycinamide (FGAR). Formate is provided by PurU via hydrolysis of 10-formyl-tetrahydrofolate.
  Evidence for the pathway: by sequence model

Sub-pathway: 5-amino-1-(5-phospho-D-ribosyl)imidazole from N(2)-formyl-N(1)-(5-phospho-D-ribosyl)glycinamide
Step 2 of 2: Phosphoribosylformylglycinamidine cyclo-ligase, gene purM (BMASAVP1_A0511), UniProt A1V0V7, EC 6.3.3.1
  2-formamido-N(1)-(5-O-phospho-beta-D-ribosyl)acetamidine + ATP = 5-amino-1-(5-phospho-beta-D-ribosyl)imidazole + ADP + phosphate + H(+) [RHEA:23032]
  Location: Cytoplasm
  Evidence for the pathway: by sequence model
